Candidate Homo sapiens genes, from OCR of the figure and alias matching: SMO, SHH, IHH, DHH, SUFU, KIF7

Caption: Overview about currently tested Hedgehog pathway inhibitors and their mode of action.
Paper: Hedgehog Signaling Pathway in Ovarian Cancer. Joanna Szkandera, et al. Int J Mol Sci. 2013 Jan;14(1):1179-1196. PMC3565315, F2
Pathway figure: Overview about currently tested Hedgehog pathway inhibitors and their mode of action
